Proteomic Analysis of Pathways Involved in Estrogen-Induced Growth and Apoptosis of Breast Cancer Cells
Proteomic Analysis of Pathways Involved in Estrogen-Induced Growth and Apoptosis of Breast Cancer Cells. Zhang-Zhi Hu, et al. PLoS One. 2011;6(6):e20410. PMC3124472, F4

The thick grey line in the middle provides an arbitrary boundary between the pathways. Anti-AIB1 immunoprecipitated (AIB1-IPed) and anti-pY-immunoprecipitated proteins (pY-IPed) are indicated by red or green circles respectively (keys at the bottom). The blue circled proteins are AIB1-IPed proteins from MCF-7 (CALM1) or MCF-7:5C cells (β-catenin) under both E2-treated and untreated conditions; the purple circled one (ITPR3) is an AIB1-IPed protein from both cells only under E2 treated condition, while the yellow circled one (TYK2) is an AIB1-IPed protein from both cells under both E2 treated and untreated conditions. Proteins circled in grey are from known canonical pathways (e.g. ERK in cell growth or BAD in apoptosis) but not identified here. Solid line arrows indicate direct interactions (e.g. CDK1 phosphorylates Rap1GAP) or translocations (e.g. catenins) of proteins, while dashed arrows indicate indirect actions of proteins (e.g. AKT activate MEK through several steps). Hammer-ended lines indicate inhibitory effects on the target. Detailled pathways are shown in , , , .

Possible Homo sapiens genes, matched automatically to the figure's text: FZD7, CDH22, SRC, TYK2, CTNNB1, ITPR3, RAP1GAP, RAP1A, RAP1B, CDK1, CALM1, BAD, TLE3, RUNX3, HLA-DRB1
